Left side:
- an N(4)-{beta-D-GlcNAc-(1->2)-alpha-D-Man-(1->3)-[beta-D-Gal-(1->4)-beta-D-GlcNAc-(1->2)-alpha-D-Man-(1->6)]-beta-D-Man-(1->4)-beta-D-GlcNAc-(1->4)-beta-D-GlcNAc}-L-asparaginyl-[protein]: GENERIC:17737; reactive part an N(4)-{beta-D-GlcNAc-(1->2)-alpha-D-Man-(1->3)-[beta-D-Gal-(1->4)-beta-D-GlcNAc-(1->2)-alpha-D-Man-(1->6)]-beta-D-Man-(1->4)-beta-D-GlcNAc-(1->4)-beta-D-GlcNAc}-L-Asn residue (CHEBI:187878)
- UDP-alpha-D-galactose [UDP-α-D-galactose(2−)]: CHEBI:66914; formula C15H22N2O17P2, charge -2; SMILES O=c1ccn([C@@H]2O[C@H](COP(=O)([O-])OP(=O)([O-])O[C@H]3O[C@H](CO)[C@H](O)[C@H](O)[C@H]3O)[C@@H](O)[C@H]2O)c(=O)[nH]1
Right side:
- an N(4)-{beta-D-Gal-(1->4)-beta-D-GlcNAc-(1->2)-alpha-D-Man-(1->3)-[beta-D-Gal-(1->4)-beta-D-GlcNAc-(1->2)-alpha-D-Man-(1->6)]-beta-D-Man-(1->4)-beta-D-GlcNAc-(1->4)-beta-D-GlcNAc}-L-asparaginyl-[protein]: GENERIC:20022; reactive part an N(4)-{beta-D-Gal-(1->4)-beta-D-GlcNAc-(1->2)-alpha-D-Man-(1->3)-[beta-D-Gal-(1->4)-beta-D-GlcNAc-(1->2)-alpha-D-Man-(1->6)]-beta-D-Man-(1->4)-beta-D-GlcNAc-(1->4)-beta-D-GlcNAc}-L-Asn residue (CHEBI:232681)
- UDP [UDP(3−)]: CHEBI:58223; formula C9H11N2O12P2, charge -3; SMILES O=c1ccn([C@@H]2O[C@H](COP(=O)([O-])OP(=O)([O-])[O-])[C@@H](O)[C@H]2O)c(=O)[nH]1
- H(+) [hydron]: CHEBI:15378; formula H, charge 1; SMILES [H+]
Reaction SMILES (left to right): *N[C@@H](CC(=O)N[C@@H]1O[C@H](CO)[C@@H](O[C@@H]2O[C@H](CO)[C@@H](O[C@@H]3O[C@H](CO[C@H]4O[C@H](CO)[C@@H](O)[C@H](O)[C@@H]4O[C@@H]4O[C@H](CO)[C@@H](O[C@@H]5O[C@H](CO)[C@H](O)[C@H](O)[C@H]5O)[C@H](O)[C@H]4NC(C)=O)[C@@H](O)[C@H](O[C@H]4O[C@H](CO)[C@@H](O)[C@H](O)[C@@H]4O[C@@H]4O[C@H](CO)[C@@H](O)[C@H](O)[C@H]4NC(C)=O)[C@@H]3O)[C@H](O)[C@H]2NC(C)=O)[C@H](O)[C@H]1NC(C)=O)C(*)=O.O=C1C=CN([C@@H]2O[C@H](COP(=O)([O-])OP(=O)([O-])O[C@H]3O[C@H](CO)[C@H](O)[C@H](O)[C@H]3O)[C@@H](O)[C@H]2O)C(=O)N1>>*N[C@@H](CC(=O)N[C@@H]1O[C@H](CO)[C@@H](O[C@@H]2O[C@H](CO)[C@@H](O[C@@H]3O[C@H](CO[C@H]4O[C@H](CO)[C@@H](O)[C@H](O)[C@@H]4O[C@@H]4O[C@H](CO)[C@@H](O[C@@H]5O[C@H](CO)[C@H](O)[C@H](O)[C@H]5O)[C@H](O)[C@H]4NC(C)=O)[C@@H](O)[C@H](O[C@H]4O[C@H](CO)[C@@H](O)[C@H](O)[C@@H]4O[C@@H]4O[C@H](CO)[C@@H](O[C@@H]5O[C@H](CO)[C@H](O)[C@H](O)[C@H]5O)[C@H](O)[C@H]4NC(C)=O)[C@@H]3O)[C@H](O)[C@H]2NC(C)=O)[C@H](O)[C@H]1NC(C)=O)C(*)=O.O=C1C=CN([C@@H]2O[C@H](COP(=O)([O-])OP(=O)([O-])[O-])[C@@H](O)[C@H]2O)C(=O)N1.[H+]
Status: approved, chemically balanced.

Enzymes curated in Swiss-Prot (4 proteins, 4 organisms):
- Homo sapiens (Human): B4GALT1, Beta-1,4-galactosyltransferase 1 (P15291; physiological direction left-to-right; experimental; PMID:38321209)
- Bos taurus (Bovine): B4GALT1, Beta-1,4-galactosyltransferase 1 (P08037; physiological direction left-to-right; by similarity)
- Mus musculus (Mouse): B4galt1, Beta-1,4-galactosyltransferase 1 (P15535; physiological direction left-to-right; by similarity)
- Rattus norvegicus (Rat): B4galt1, Beta-1,4-galactosyltransferase 1 (P80225; physiological direction left-to-right; by similarity)

Literature: PMID:38321209

These participants make up RHEA:83983: an N(4)-{beta-D-GlcNAc-(1->2)-alpha-D-Man-(1->3)-[beta-D-Gal-(1->4)-beta-D-GlcNAc-(1->2)-alpha-D-Man-(1->6)]-beta-D-Man-(1->4)-beta-D-GlcNAc-(1->4)-beta-D-GlcNAc}-L-asparaginyl-[protein] + UDP-alpha-D-galactose = an N(4)-{beta-D-Gal-(1->4)-beta-D-GlcNAc-(1->2)-alpha-D-Man-(1->3)-[beta-D-Gal-(1->4)-beta-D-GlcNAc-(1->2)-alpha-D-Man-(1->6)]-beta-D-Man-(1->4)-beta-D-GlcNAc-(1->4)-beta-D-GlcNAc}-L-asparaginyl-[protein] + UDP + H(+)
